demethyl-4-deoxygadusol synthase
KEGG ortholog K21342
Symbol: nos2, anb2
EC: 4.2.3.154

## Functional classification
KEGG Orthology (KO) > Not Included in Pathway or Brite > Unclassified: metabolism > Enzymes with EC numbers
Enzymes > 4. Lyases > 4.2  Carbon-oxygen lyases > 4.2.3  Acting on phosphates > 4.2.3.154  demethyl-4-deoxygadusol synthase

## References
Asamizu S et al. Evolutionary divergence of sedoheptulose 7-phosphate cyclases leads to several distinct cyclic products. J Am Chem Soc 134:12219-29 (2012) PMID:22741921
